elloramycin biosynthesis

Source: MetaCyc pathway diagram

Processes:
1. H2O + malonyl-CoA + 9 H+ => coenzyme A + 3,5,7,9,11,13,15,17,19-nonaoxoicosanoate + CO2
   catalysed by: jadomycin polyketide synthase complex (JadA, JadC, JadB); tetracenomycin C polyketide synthase complex (TcmK, TcmM, TcmL); elloramycin polyketide synthase complex (ElmM, ElmK, ElmL)
2. 3,5,7,9,11,13,15,17,19-nonaoxoicosanoate => 2 H2O + 3,5-dioxo-6-[4,5,7-trihydroxy-3-(3-oxobutanoyl)naphthalen-2-yl]hexanoate
   catalysed by: elloramycin aromatase; TcmN
3. 3,5-dioxo-6-[4,5,7-trihydroxy-3-(3-oxobutanoyl)naphthalen-2-yl]hexanoate => tetracenomycin F2 + H2O
   catalysed by: ElmJ; TcmJ
4. tetracenomycin F2 => tetracenomycin F1 + H2O
   catalysed by: ElmI; TcmI
5. O2 + tetracenomycin F1 => tetracenomycin D3 + H+ + H2O
   catalysed by: ElmH; TcmH
6. SAM + tetracenomycin D3 => SAH + tetracenomycin B3
   catalysed by: tetracenomycin D3 3-O-methyltransferase; TcmN
7. SAM + tetracenomycin B3 => tetracenomycin B2 + SAH
   catalysed by: ElmP
8. 2 O2 + 2 H+ + tetracenomycin B2 + 2 NADPH => 2 NADP+ + 8-demethyltetracenomycin C + H2O
   catalysed by: ElmG
9. 8-demethyltetracenomycin C + dTDP-β-L-rhamnose => dTDP + H+ + 8-demethyl-8-α-L-rhamnosyl-tetracenomycin C
   catalysed by: 8-demethyltetracenomycin C rhamnosyltransferase
10. SAM + 8-demethyl-8-α-L-rhamnosyl-tetracenomycin C => 8-demethyl-8-(2-O-methyl-α-L-rhamnosyl)-tetracenomycin C + H+ + SAH
   catalysed by: 8-demethyl-8-α-L-rhamnosyl tetracenomycin-C 2'-O-methyltransferase
11. SAM + 8-demethyl-8-(2-O-methyl-α-L-rhamnosyl)-tetracenomycin C => SAH + 8-demethyl-8-(2,3-O-dimethyl-α-L-rhamnosyl)-tetracenomycin C + H+
   catalysed by: 8-demethyl-8-(2-methoxy-α-L-rhamnosyl)-tetracenomycin-C 3'-O-methyltransferase
12. 8-demethyl-8-(2,3-O-dimethyl-α-L-rhamnosyl)-tetracenomycin C + SAM => SAH + H+ + 12-demethyl-elloramycin
   catalysed by: 8-demethyl-8-(2,3-dimethoxy-α-L-rhamnosyl)-tetracenomycin-C 4'-O-methyltransferase
13. 12-demethyl-elloramycin + SAM => SAH + elloramycin + H+
   catalysed by: ElmD

Identifier: PWY-7483
